Curated chemical-gene interactions, Comparative Toxicogenomics Database
Organism: Homo sapiens

The compound results in decreased expression of mRNA:
- MIR142 (PMID 26090578)

The compound affects the expression of mRNA:
- MIR15A (PMID 26090578)

Interactions in context:
- [the compound deficiency co-treated with Phthalic Acids deficiency] results in decreased expression of B2M mRNA (PMID 36746253)
- [the compound deficiency co-treated with Phthalic Acids deficiency] results in decreased expression of CDKN2B mRNA (PMID 36746253)
- [the compound deficiency co-treated with Phthalic Acids deficiency] results in increased expression of COL4A5 mRNA (PMID 36746253)
- [the compound deficiency co-treated with Phthalic Acids deficiency] results in increased expression of DDIT4 mRNA (PMID 36746253)
- [the compound deficiency co-treated with Phthalic Acids deficiency] results in decreased expression of DKK1 mRNA (PMID 36746253)
- [the compound deficiency co-treated with Phthalic Acids deficiency] results in decreased expression of FAAP24 mRNA (PMID 36746253)
- [the compound results in increased abundance of propylparaben] which results in decreased secretion of FSHB protein (PMID 32122340)
- [the compound deficiency co-treated with Phthalic Acids deficiency] results in decreased expression of HHEX mRNA (PMID 36746253)
- [the compound deficiency co-treated with Phthalic Acids deficiency] results in decreased expression of IRS1 mRNA (PMID 36746253)
- [the compound deficiency co-treated with Phthalic Acids deficiency] results in decreased expression of ITGB4 mRNA (PMID 36746253)
- [the compound deficiency co-treated with Phthalic Acids deficiency] results in decreased expression of MAP2K4 mRNA (PMID 36746253)
- [the compound deficiency co-treated with Phthalic Acids deficiency] results in increased expression of MCM7 mRNA (PMID 36746253)
- [the compound deficiency co-treated with Phthalic Acids deficiency] results in increased expression of MLLT4 mRNA (PMID 36746253)
- [the compound deficiency co-treated with Phthalic Acids deficiency] results in decreased expression of MNAT1 mRNA (PMID 36746253)
- [the compound deficiency co-treated with Phthalic Acids deficiency] results in increased expression of MSH2 mRNA (PMID 36746253)
- [the compound deficiency co-treated with Phthalic Acids deficiency] results in decreased expression of MYD88 mRNA (PMID 36746253)
- [the compound deficiency co-treated with Phthalic Acids deficiency] results in increased expression of NRAS mRNA (PMID 36746253)
- [the compound deficiency co-treated with Phthalic Acids deficiency] results in increased expression of NUPR1 mRNA (PMID 36746253)
- [the compound deficiency co-treated with Phthalic Acids deficiency] results in decreased expression of PIK3CA mRNA (PMID 36746253)
- [the compound deficiency co-treated with Phthalic Acids deficiency] results in decreased expression of PLAU mRNA (PMID 36746253)
- [the compound deficiency co-treated with Phthalic Acids deficiency] results in decreased expression of POLB mRNA (PMID 36746253)
- [the compound deficiency co-treated with Phthalic Acids deficiency] results in decreased expression of PPP2CB mRNA (PMID 36746253)
- [the compound deficiency co-treated with Phthalic Acids deficiency] results in decreased expression of SF3B1 mRNA (PMID 36746253)
- [the compound deficiency co-treated with Phthalic Acids deficiency] results in increased expression of SMAD4 mRNA (PMID 36746253)
- [the compound deficiency co-treated with Phthalic Acids deficiency] results in decreased expression of SPRY2 mRNA (PMID 36746253)
- [the compound deficiency co-treated with Phthalic Acids deficiency] results in decreased expression of TLR4 mRNA (PMID 36746253)
- [the compound deficiency co-treated with Phthalic Acids deficiency] results in decreased expression of TNFRSF10C mRNA (PMID 36746253)

Effects on cell and tissue processes:
- [the compound results in increased abundance of propylparaben] which results in increased antral ovarian follicle growth, in Ovarian Follicle (PMID 32122340)
- [[the compound results in increased abundance of propylparaben] which results in decreased estradiol secretion] which results in decreased abundance of Estradiol, in Serum (PMID 32122340)
- [[the compound results in increased abundance of propylparaben] which results in decreased follicle-stimulating hormone secretion] which results in decreased secretion of FSHB protein, in Serum (PMID 32122340)
- [the compound results in increased abundance of ethyl-p-hydroxybenzoate] which results in decreased head development, in Head (PMID 32664952)
- [the compound results in increased abundance of ethyl-p-hydroxybenzoate] which results in decreased placenta development, in Placenta (PMID 32664952)
- [the compound deficiency co-treated with Phthalic Acids deficiency] affects regulation of gene expression, in Breast (PMID 36746253)
- [the compound results in increased abundance of ethyl-p-hydroxybenzoate] which affects regulation of glomerular filtration, in Kidney (PMID 32645486)
- the compound affects regulation of miRNA-mediated gene silencing, in Placenta (PMID 26090578)

Compound: Parabens (MeSH D010226)
